EC 3.4.21.73: u-Plasminogen activator (BRENDA) (part 3 of 7)
Reaction: Specific cleavage of Arg-/-Val bond in plasminogen to form plasmin

Al-Ayyoubi, M.; Schwartz, B.S.; Gettins, P.G. Maspin binds to urokinase-type and tissue-type plasminogen activator through exosite-exosite interactions (2007), J. Biol. Chem., 282, 19502-19509.
Organisms: Homo sapiens
Inhibitors (-): maspin (regulates uPA-dependent processes in vivo not involving its RCL sequence with Arg340, but is inable to directly inhibit uPA catalytic activity in vitro, binds the enzyme in both singlechain and double-chain forms, maspin is a member of the serpin family with a reactive center loop that is incompatible with proteinase inhibition by the serpin conformational change mechanism, overview); plasminogen activator inhibitor-1
Source tissue: commercial preparation
Variants: R340A (site-directed mutagenesis, the binding of the mutant enzyme to maspin is not affected)
Names used: Urokinase-type plasminogen activator

Bryer, S.C.; Fantuzzi, G.; Van Rooijen, N.; Koh, T.J. Urokinase-type plasminogen activator plays essential roles in macrophage chemotaxis and skeletal muscle regeneration (2008), J. Immunol., 180, 1179-1188.
Organisms: Mus musculus, Mus musculus C57BL/6
Protein: C57BL/6 mice [Mus musculus, Mus musculus C57BL/6]
Natural substrates and products: urokinase-type plasminogen activator plays essential roles in skeletal muscle regeneration and healing, macrophage depletion leads to impaired muscle regeneration, molecular mechanism, overview, the macrophage enzyme is essentially required for chemotaxis, mechanism independent of receptor binding, overview [Mus musculus, Mus musculus C57BL/6]
Source tissue: macrophage [Mus musculus]; skeletal muscle [Mus musculus]
Variants: enzyme-deficient mice show decreased accumulation of macrophages following muscle injury and severely impaired muscle regeneration, overview [Mus musculus]
Names used: uPA [Mus musculus]; Urokinase-type plasminogen activator [Mus musculus]

Joossens, J.; Van der Veken, P.; Surpateanu, G.; Lambeir, A.M.; El-Sayed, I.; Ali, O.M.; Augustyns, K.; Haemers, A. Diphenyl phosphonate inhibitors for the urokinase-type plasminogen activator: optimization of the P4 position (2006), J. Med. Chem., 49, 5785-5793.
Organisms: Mus musculus
Substrates and products: L-pyroGlu-Gly-L-Arg-4-nitroanilide + H2O -> L-pyroGlu-Gly-L-Arg + 4-nitroaniline (chromogenic substrate S-2444)
Inhibitors (-): 1-[(N-benzylsulfonyl-D-seryl)-L-alanyl]amino-2-(4-guanidinophenyl)ethanephosphonate trifluoroacetate; di-(4-acetamidophenyl) 1-[(N-benzyloxycarbonyl-D-seryl)-Lalanyl]amino-2-[4-(guanidino)phenyl]-ethanephosphonate trifluoroacetate; diphenyl 1-[(N-2-acetoadamantanyl-D-seryl)-L-alanyl]amino-2-(4-guanidinophenyl)ethanephosphonate trifluoroacetate; diphenyl 1-[(N-2-acetothiophenyl-D-seryl)-L-alanyl]amino-2-(4-guanidinophenyl)ethanephosphonate trifluoroacetate; diphenyl 1-[(N-benzenesulfonyl-D-seryl)-L-alanyl]amino-2-(4-guanidinophenyl)ethanephosphonate trifluoroacetate; diphenyl 1-[(N-benzoyloxycarbonyl-D-seryl)-L-alanyl]amino-2-(4-guanidinophenyl)ethanephosphonate trifluoroacetate; diphenyl 1-[(N-benzoylsulfonyl-D-seryl)-L-alanyl]amino-2-(4-guanidinophenyl)ethanephosphonate trifluoroacetate; diphenyl 1-[(N-naphtalenesulfonyl-D-seryl)-L-alanyl]amino-2-(4-guanidinophenyl)ethanephosphonate trifluoroacetate; diphenyl 1-[(N-o,o-dimethylbenzoyl-D-seryl)-L-alanyl]amino-2-(4-guanidinophenyl)ethanephosphonate trifluoroacetate; diphenyl 1-[(N-o-methylbenzoyl-D-seryl)-L-alanyl]amino-2-(4-guanidinophenyl)ethanephosphonate trifluoroacetate; diphenyl 1-[(N-p-bromobenzenesulfonyl-D-seryl)-L-alanyl]-amino-2-(4-guanidinophenyl)ethane-phosphonate trifluoroacetate; diphenyl 1-[(N-p-cyanobenzenesulfonyl-D-seryl)-L-alanyl]-amino-2-(4-guanidinophenyl)ethane-phosphonate trifluoroacetate; diphenyl 1-[(N-p-methoxybenzenesulfonyl-D-seryl)-L-alanyl]-amino-2-(4-guanidinophenyl)ethane-phosphonate trifluoroacetate; diphenyl 1-[(N-p-methylbenzoyl-D-seryl)-L-alanyl]amino-2-(4-guanidinophenyl)ethanephosphonate trifluoroacetate; diphenyl 1-[(N2-thiophenesulfonyl-D-seryl)-L-alanyl]amino-2-(4-guanidinophenyl)ethanephosphonate trifluoroacetate; tripeptidyl diphenyl phosphonates (irreversible inhibition)
IC50: 0.0000015 mM for diphenyl 1-[(N2-thiophenesulfonyl-D-seryl)-L-alanyl]amino-2-(4-guanidinophenyl)ethanephosphonate trifluoroacetate (pH 8.8, 37°C); 0.0000026 mM for diphenyl 1-[(N-benzenesulfonyl-D-seryl)-L-alanyl]amino-2-(4-guanidinophenyl)ethanephosphonate trifluoroacetate (pH 8.8, 37°C); 0.0000035 mM for 1-[(N-benzylsulfonyl-D-seryl)-L-alanyl]amino-2-(4-guanidinophenyl)ethanephosphonate trifluoroacetate (pH 8.8, 37°C); 0.0000043 mM for diphenyl 1-[(N-benzoyloxycarbonyl-D-seryl)-L-alanyl]amino-2-(4-guanidinophenyl)ethanephosphonate trifluoroacetate (pH 8.8, 37°C); 0.0000044 mM for diphenyl 1-[(N-o-methylbenzoyl-D-seryl)-L-alanyl]amino-2-(4-guanidinophenyl)ethanephosphonate trifluoroacetate (pH 8.8, 37°C); 0.000005 mM for diphenyl 1-[(N-benzoylsulfonyl-D-seryl)-L-alanyl]amino-2-(4-guanidinophenyl)ethanephosphonate trifluoroacetate (pH 8.8, 37°C); 0.0000058 mM for diphenyl 1-[(N-p-methoxybenzenesulfonyl-D-seryl)-L-alanyl]-amino-2-(4-guanidinophenyl)ethane-phosphonate trifluoroacetate (pH 8.8, 37°C); 0.0000058 mM for diphenyl 1-[(N-naphthalenesulfonyl-D-seryl)-L-alanyl]amino-2-(4-guanidinophenyl)ethanephosphonate trifluoroacetate (pH 8.8, 37°C); 0.000006 mM for diphenyl 1-[(N-o,o-dimethylbenzoyl-D-seryl)-L-alanyl]amino-2-(4-guanidinophenyl)ethanephosphonate trifluoroacetate (pH 8.8, 37°C); 0.0000062 mM for diphenyl 1-[(N-p-cyanobenzenesulfonyl-D-seryl)-L-alanyl]-amino-2-(4-guanidinophenyl)ethane-phosphonate trifluoroacetate (pH 8.8, 37°C); 0.0000066 mM for diphenyl 1-[(N-p-bromobenzenesulfonyl-D-seryl)-L-alanyl]-amino-2-(4-guanidinophenyl)ethane-phosphonate trifluoroacetate (pH 8.8, 37°C); 0.0000067 mM for di-(4-acetamidophenyl) 1-[(N-benzyloxycarbonyl-D-seryl)-Lalanyl]amino-2-[4-(guanidino)phenyl]-ethanephosphonate trifluoroacetate (pH 8.8, 37°C); 0.0000069 mM for diphenyl 1-[(N-2-acetothiophenyl-D-seryl)-L-alanyl]amino-2-(4-guanidinophenyl)ethanephosphonate trifluoroacetate (pH 8.8, 37°C); 0.000007 mM for diphenyl 1-[(N-p-methylbenzoyl-D-seryl)-L-alanyl]amino-2-(4-guanidinophenyl)ethanephosphonate trifluoroacetate (pH 8.8, 37°C); 0.000008 mM for diphenyl 1-[(N-2-acetoadamantanyl-D-seryl)-L-alanyl]amino-2-(4-guanidinophenyl)ethanephosphonate trifluoroacetate (pH 8.8, 37°C)
KM: 0.08 mM for L-pyroGlu-Gly-L-Arg-p-NA (pH 8.8, 37°C)
Source tissue: commercial preparation
pH optimum: 8.8 (assay at)
Temperature optimum: 37 °C (assay at)
Names used: uPA; Urokinase-type plasminogen activator

Barinka, C.; Parry, G.; Callahan, J.; Shaw, D.E.; Kuo, A.; Bdeir, K.; Cines, D.B.; Mazar, A.; Lubkowski, J. Structural basis of interaction between urokinase-type plasminogen activator and its receptor (2006), J. Mol. Biol., 363, 482-495.
Organisms: Homo sapiens
Natural substrates and products: structure and interdomain contacts of the N-terminal domain of the enzyme with the uPA receptor, binding structure, mechanisms responsible for the cellular responses induced by uPA binding, overview
Crystal structure: purified amino-terminal fragment of urokinase-type plasminogen activator, free and complexed with uPA receptor, lacking the cell-surface anchoring sequence, hanging-drop vapor-diffusion method, room temperature, 0.003 ml of 20 or 8 mg/ml protein, respectively, in 20 mM Tris-HCl, pH 8.0, 150 mM NaCl, is mixed with an equal volume of reservoir solution containing 100 mM Ches, pH 10.5, 1.2 M sodium dihydrogen phosphate, 0.8 M potassium hydrogen phosphate, 200 mM lithium sulfate for the free enzyme or 100 mM Bis-Tris, pH 5.5, 22.5% w/v PEG 3350, 200 mM ammonium sulfate for the enzyme fragment-receptor complex, 1 week, cryoprotection by 15% v/v glycerol, X-ray diffraction structure determination and anaylsis at 1.9-3.3 A resolution, molecular modeling
Names used: uPA; Urokinase-type plasminogen activator

Tarui, T.; Akakura, N.; Majumdar, M.; Andronicos, N.; Takagi, J.; Mazar, A.P.; Bdeir, K.; Kuo, A.; Yarovoi, S.V.; Cines, D.B.; Takada, Y. Direct interaction of the kringle domain of urokinase-type plasminogen activator (uPA) and integrin alpha v beta 3 induces signal transduction and enhances plasminogen activation (2006), Thromb. Haemost., 95, 524-534.
Organisms: Mus musculus
Natural substrates and products: plasminogen + H2O -> ? (the enzyme is responsible for plasminogen activation, it is also involved in cell adhesion, chemotaxis, and proliferation, the signaling events are not mediated by uPA receptor uPAR/CD87, but require the kringle domain of the enzyme, which binds integrin alphanybeta3 for induction of cell migration, e.g. of CHO cells, overview)
Substrates and products: recombinant uPA binds purified soluble human integrin alphanybeta3, overview; plasminogen + H2O -> ?
Activators (+): integrin alpha v beta3 (binds specifically to the enzyme and is required for plasminogen activation, overview)
Inhibitors (-): EDTA (inhibits binding of integrin alphanybeta3 to the enzyme)
Names used: uPA; Urokinase-type plasminogen activator

Liu, Y.; Wang, C.; Yang, Y.; Hou, X.; Wang, J. Pro-urokinase up-regulates the expression of urokinase-type plasminogen activator (u-PA) in human pulmonary arterial endothelial cells (2008), Thromb. Res., 121, 485-491.
Organisms: Homo sapiens
Natural substrates and products: uPA interacts with the uPA receptor, which is important for many of the enzyme's biological functions
Activators (+): pro-urokinase upregulates the expression of urokinase-type plasminogen activator in pulmonary arterial endothelial cells, but not the expression level of the uPA receptor
Source tissue: endothelial cell (pulmonary arterial)
Names used: u-PA; Urokinase-type plasminogen activator

Goscinski, M.A.; Suo, Z.H.; Nesland, J.M.; Chen, W.T.; Zakrzewska, M.; Wang, J.; Zhang, S.; Florenes, V.A.; Giercksky, K.E. Seprase, dipeptidyl peptidase IV and urokinase-type plasminogen activator expression in dysplasia and invasive squamous cell carcinoma of the esophagus. A study of 229 cases from Anyang Tumor Hospital, Henan Province, China (2008), Oncology, 75, 49-59.
Organisms: Homo sapiens
Source tissue: esophageal squamous cell carcinoma cell (uPA, seprase and pipeptidylaminopeptidase IV immunoreactivity is found in dysplastic and cancer cells as well as in stromal cells adjacent to dysplasia and cancer sites, but not in normal epithelium. There is a significant association between uPA expression and sex, tumor size and histological classification in carcinomas. Squamous cell carcinoma lines display higher levels of uPA, seprase and dipeptidylaminopeptidase IV than normal esophageal epithelial cell lines)
Application: medicine (uPA, seprase and pipeptidylaminopeptidase IV immunoreactivity is found in dysplastic and cancer cells as well as in stromal cells adjacent to dysplasia and cancer sites, but not in normal epithelium. There is a significant association between uPA expression and sex, tumor size and histological classification in carcinomas. Squamous cell carcinoma lines display higher levels of uPA, seprase and dipeptidylaminopeptidase IV than normal esophageal epithelial cell lines)

Kenny, S.; Duval, C.; Sammut, S.J.; Steele, I.; Pritchard, D.M.; Atherton, J.C.; Argent, R.H.; Dimaline, R.; Dockray, G.J.; Varro, A. Increased expression of the urokinase plasminogen activator system by Helicobacter pylori in gastric epithelial cells (2008), Am. J. Physiol. Gastrointest. Liver Physiol., 295, G431-G441.
Organisms: Homo sapiens
Source tissue: epithelial cell (gastric biopsy probes. uPA, uPA receptor and inhibitor PAI-1 are expressed in H+/K+ ATPase- and vesicular monoamine transporter 2-expressing cells. uPA is also expressed in pepsinogen- and uPA receptor-containing cells. In each case, expression is increased in response to Helicobacter pylori, and for uPA, but not the receptor or PAI-1, requires the virulence factor CagE. Helicobacter pylori also stimulates soluble and cell surface-bound uPA activity)
Application: medicine (expression of uPA, its receptor, and of inhibitor PAI-1 is increased in response to Helicobacter pylori, and for uPA, but not the receptor or PAI-1, requires the virulence factor CagE. Helicobacter pylori also stimulates soluble and cell surface-bound uPA activity. It stimulates epithelial cell proliferation, which is inhibited by uPA immunoneutralization and uPA receptor knock-down. Expogenous uPA also stimulates proliferation that is further increased after PAI-1 knock-down)

Bhandary, Y.P.; Velusamy, T.; Shetty, P.; Shetty, R.S.; Idell, S.; Cines, D.B.; Jain, D.; Bdeir, K.; Abraham, E.; Tsuruta, Y.; Shetty, S. Post-transcriptional regulation of urokinase-type plasminogen activator receptor expression in lipopolysaccharide-induced acute lung injury (2009), Am. J. Respir. Crit. Care Med., 179, 288-298.
Organisms: Mus musculus
Natural substrates and products: induction of endotoxin lipopolysaccharide-mediated uPA receptor expression is mediated through tyrosine phosphorylation of phophoglycerate kinase and heterogenous nuclear ribonucleoprotein C. This involves expression of uPA as an obligate intermediary
Variants: mice deficient for uPA activity fail to induce uPA receptor expression after lipopolysaccharide treatment. In these mice, lipopolysaccharide treatment fails to alter the binding of phosphoglycerate kinase and heterogenous nuclear ribonucleoprotein C with uPA receptor mRNA due to lack of tyrosine phophorylation

Fuhrman, B.; Khateeb, J.; Shiner, M.; Nitzan, O.; Karry, R.; Volkova, N.; Aviram, M. Urokinase plasminogen activator upregulates paraoxonase 2 expression in macrophages via an NADPH oxidase-dependent mechanism (2008), Arterioscler. Thromb. Vasc. Biol., 28, 1361-1367.
Organisms: Homo sapiens, Mus musculus
Natural substrates and products: incubation of macrophages with uPA results in increased expression of paraoxonase 2. The resulting effects such as increase in macrophage oxidative stress, reactive oxygen formation, superoxide anion release, and cell-mediated low-density lipoprotein oxidation cannot be reproduced in macrophages harvested from p47phox-/- mice [Mus musculus]; incubation of THP-1 macrophage-like cells with uPA results in increased expression of paraoxonase 2. The effect requires uPA/uPA receptor interaction and is abolished by cell treatment with antioxidants. Presence of uPA increases macrophage oxidative stress, reactive oxygen formation, superoxide anion release, and cell-mediated low-density lipoprotein oxidation. Effects are related to uPA-mediated activation of NADPH oxidase [Homo sapiens]
Source tissue: commercial preparation [Mus musculus, Homo sapiens]

Bahi, A.; Kusnecov, A.W.; Dreyer, J.L. Effects of urokinase-type plasminogen activator in the acquisition, expression and reinstatement of cocaine-induced conditioned-place preference (2008), Behav. Brain Res., 191, 17-25.
Organisms: Rattus norvegicus
Inhibitors (-): B428
Source tissue: nucleus accumbens (study on cocaine-induced conditioned-place preference in rats with bilateral intra-accumbens injections of uPA-expressing lentiviral vectors. Overexpression of uPA in the nucleus accumbens significantly augments cocaine-induced place preference. Reinstatement with a low dose of cocaine produces significantly greater preference to the cocaine-associated context. Inhibition of tuPA expression using doxycycline abolishes the augmented acquisition produced by overexpression of uPA but not the expression of the cocaine-induced conditioned-place preference. Cocaine-induced cocaine-induced conditioned-place preference and reinstatement may be dependent on active extracellular uPA)
Cloning: expression using vesicular stomatitis virus G pseudo-typed lentiviruses
Application: medicine (study on cocaine-induced conditioned-place preference in rats with bilateral intra-accumbens injections of uPA-expressing lentiviral vectors. Overexpression of uPA in the nucleus accumbens significantly augments cocaine-induced place preference. Reinstatement with a low dose of cocaine produces significantly greater preference to the cocaine-associated context. Once cocaine-induced conditioned-place preference has been established, and the preference extinguished, reinstatement induced by a priming dose of cocaine is facilitated by uPA. Inhibition of tuPA expression abolishes the augmented acquisition produced by overexpression of uPA but not the expression of the cocaine-induced conditioned-place preference. When uPA is inhibited during the acquisition phase, animals no longer demonstrate place preference for the environment previously paired with cocaine. B428, a specific uPA inhibitor does not affect drug reinstatement after extinction if uPA has been activated during acquisition. Cocaine-induced conditioned-place preference and reinstatement may be dependent on active extracellular uPA)

Van Den Broeck, T.; Stevenaert, F.; Taveirne, S.; Debacker, V.; Vangestel, C.; Vandekerckhove, B.; Taghon, T.; Matthys, P.; Plum, J.; Held, W.; Dewerchin, M.; Yokoyama, W.M.; Leclercq, G. Ly49E-dependent inhibition of natural killer cells by urokinase plasminogen activator (2008), Blood, 112, 5046-5051.
Organisms: Mus musculus
Natural substrates and products: addition of uPA to natural killer cell receptor Ly49E positive adult and fetal natural killer cells inhibits interferon-gamma secretion and reduces their cytotoxic potential, respectively. Effects are dependent on receptor Ly49E
Application: medicine (possible involvement of uPA in natural killer cell-mediated immune surveillance and tumor escape. Addition of uPA to natural killer cell receptor Ly49E positive adult and fetal natural killer cells inhibits interferon-gamma secretion and reduces their cytotoxic potential, respectively)

Veljkovic, D.K.; Rivard, G.E.; Diamandis, M.; Blavignac, J.; Cramer-Borde, E.M.; Hayward, C.P. Increased expression of urokinase plasminogen activator in Quebec platelet disorder is linked to megakaryocyte differentiation (2009), Blood, 113, 1535-1542.
Organisms: Homo sapiens
Protein: patients with Quebec platelet disease
Source tissue: blood platelet (uPA shows extensive colocalization with alpha-granule proteins in both cultured Quebec platelet disease megakaryocytes and platelets, and with plasminogen in Quebec platelet disease platelets); megakaryocyte (CD34+ progenitor cells express normal amounts of uPA, while their differentiation into megakaryocytes results in abnormally increased expression of the uPA gene but not the flanking genes for vinculin or calcium/calmodulin-dependent protein kinase IIgamma on chromosome 10. uPA shows extensive colocalization with alpha-granule proteins in both cultured Quebec platelet disease megakaryocytes and platelets, and with plasminogen in Quebec platelet disease platelets)
Application: medicine (the overexpression of uPA in Quebec platelet disease emerges with megakaryocyte differentiation, without altering the expression of flanking genes. uPA is costored with-granule proteins prior to their proteolysis in Quebec platelet disease)

Alfano, M.; Mariani, S.A.; Elia, C.; Pardi, R.; Blasi, F.; Poli, G. Ligand-engaged urokinase-type plasminogen activator receptor and activation of the CD11b/CD18 integrin inhibit late events of HIV expression in monocytic cells (2009), Blood, 113, 1699-1709.
Organisms: Homo sapiens
Substrates and products: uPA and uPAderived peptides maintaining an amino-terminal fragment growth factor-like domain, including the so-called Omega loop, but not the enzymatically competent low molecular weight fragment, inhibit HIV expression in chronically infected U1 cells stimulated with either phorbol 12-myristate 13-acetate or tumor necrosis factor alpha. Both uPA receptor siRNA ands soluble anti-beta1/beta2 monomclonal antibodies abolish the anti-HIV effects of uPA
Application: medicine (either uPA/uPAR interaction, Mac-1 activation, or prevention of its association with uPAR triggers a signaling pathway leading to the inefficient release of HIV from monocytic cells)

Herszenyi, L.; Farinati, F.; Cardin, R.; Istvan, G.; Molnar, L.D.; Hritz, I.; De Paoli, M.; Plebani, M.; Tulassay, Z. Tumor marker utility and prognostic relevance of cathepsin B, cathepsin L, urokinase-type plasminogen activator, plasminogen activator inhibitor type-1, CEA and CA 19-9 in colorectal cancer (2008), BMC Cancer, 8, 194.
Organisms: Homo sapiens
Protein: patients with colorectal cancer
Source tissue: blood plasma
Application: medicine (in patients with colorectal cancer, the protease antigen levels are significantly higher compared with other groups. At the time of clinical detection proteases cathepsin B, cathepsin L and urokinase-type plasminogen activator and its inhibitor are more sensitive indicators for colorectal cancer than commonly used tumor markers. Determination of cathepsin B, cathepsin L and urokinase-type plasminogen activator and its inhibitor have a major prognostic impact in patients with colorectal cancer)

Miyake, K.; Shimada, M.; Nishioka, M.; Sugimoto, K.; Batmunkh, E.; Uto, Y.; Nagasawa, H.; Hori, H. Downregulation of matrix metalloprotease-9 and urokinase plasminogen activator by TX-1877 results in decreased tumor growth and metastasis on xenograft model of rectal cancer (2009), Cancer Chemother. Pharmacol., 64, 885-892.
Organisms: Homo sapiens
Inhibitors (-): TX-1877 (hypoxic cell radiosensitizer. Treatment of nude mice bearing subcutaneously or orthotopically implanted human colon cancer cell lines HCT-116 and HT-29 with TX-1877, irradiation or TX-1877 with irradiation results in significant inhibition of matrix metalloproteinase-9 and uPA. Treatments also inhibit the para-aortic lymph node metastasis, however, do not prolong the survival in orthotopic model. In the subcutaneous model, tumors treated with TX-1877 and irradiation show significant reductions in volume)
Source tissue: HCT-116 cell (implanted subcutaneously or orthotopically to nude mice); HT-29 cell (implanted subcutaneously or orthotopically to nude mice)
Application: pharmacology (Treatment of nude mice bearing subcutaneously or orthotopically implanted human colon cancer cell lines HCT-116 and HT-29 with TX-1877, irradiation or TX-1877 with irradiation results in significant inhibition of matrix metalloproteinase-9 and uPA. Treatments also inhibit the para-aortic lymph node metastasis, however, do not prolong the survival in orthotopic model. In the subcutaneous model, tumors treated with TX-1877 and irradiation show significant reductions in volume)

Brezillon, N.M.; DaSilva, L.; LHote, D.; Bernex, F.; Piquet, J.; Binart, N.; Morosan, S.; Kremsdorf, D. Rescue of fertility in homozygous mice for the urokinase plasminogen activator transgene by the transplantation of mouse hepatocytes (2008), Cell Transplant., 17, 803-812.
Organisms: Homo sapiens
Variants: use of uPA/SCID transgenic mice. Homozygous uPA/SCID mice have a small offspring. Female uPA/SCID mice display a deregulation of ovarian function with an absence of corpus luteum. In male uPA/SCID mice, a decrease of the weight of the testes, epididymis, seminal vesicle, and prostate is measured, associated with an absence of seminal and prostatic secretions and a reduction in testicular sperm production. Transplantation of hepatocytes from mice lacking the uPA transgene results in total repopulation of the livers of uPA/SCID mice and restoration of normal body weight, life span, and reproductive organ function

Bin Hafeez, B.; Adhami, V.M.; Asim, M.; Siddiqui, I.A.; Bhat, K.M.; Zhong, W.; Saleem, M.; Din, M.; Setaluri, V.; Mukhtar, H. Targeted knockdown of Notch1 inhibits invasion of human prostate cancer cells concomitant with inhibition of matrix metalloproteinase-9 and urokinase plasminogen activator (2009), Clin. Cancer Res., 15, 452-459.
Organisms: Homo sapiens
Source tissue: 22Rv1 cell (silencing of transmembrane protein Notch1 by siRNA results in significant reduction in the expression of uPA and matrix metalloproteinase-9 gene transcripts. Knock-down of Notch also reduces the mRNA expression and protein levels of uPA and matrix metalloproteinase-9); DU-145 cell (silencing of transmembrane protein Notch1 by siRNA results in significant reduction in the expression of uPA and matrix metalloproteinase-9 gene transcripts. Knock-down of Notch also reduces the mRNA expression and protein levels of uPA and matrix metalloproteinase-9); LNCaP cell (silencing of transmembrane protein Notch1 by siRNA results in significant reduction in the expression of uPA and matrix metalloproteinase-9 gene transcripts. Knock-down of Notch also reduces the mRNA expression and protein levels of uPA and matrix metalloproteinase-9); PC-3 cell (silencing of transmembrane protein Notch1 by siRNA results in significant reduction in the expression of uPA and matrix metalloproteinase-9 gene transcripts. Knock-down of Notch also reduces the mRNA expression and protein levels of uPA and matrix metalloproteinase-9)
Application: medicine (silencing of transmembrane protein Notch1 expression by siRNa inhibits invasion of human prostate cancer cells by inhibiting the expression of matrix metalloproteinase-9 and uPA)

Fevang, B.; Eugen-Olsen, J.; Yndestad, A.; Brosstad, F.; Beiske, K.; Aukrust, P.; Froland, S.S. Enhanced levels of urokinase plasminogen activator and its soluble receptor in common variable immunodeficiency (2009), Clin. Immunol., 131, 438-446.
Organisms: Homo sapiens
Protein: patients with common variable immunodeficiency
Source tissue: blood plasma (patients with common variable immunodeficiency show increased levels of plasma uPA)
Application: medicine (all patients examined with common variable immunodeficiency had increased plasma levels of soluble uPA receptor with particularly high levels in those with splenomegaly and thrombocytopenia. Plasma uPA levels were also raised in these patients, and both soluble uPA receptor and uPA levels correlated with the monocyte activation marker neopterin. Monocytes from patients with common variable immunodeficiency had increased expression of uPA receptor)

Jin, T.; Bokarewa, M.; Zhu, Y.; Tarkowski, A. Staphylokinase reduces plasmin formation by endogenous plasminogen activators (2008), Eur. J. Haematol., 81, 8-17.
Organisms: Homo sapiens
Substrates and products: D-Val-Leu-Lys-4-nitroanilide + H2O -> D-Val-Leu-Lys + 4-nitroaniline
Inhibitors (-): staphylokinase (competitively inhibits plasminogen activation by endogenous uPA. The N-terminal residues of staphylokinase are important for inhibition)
Source tissue: commercial preparation

Lee, K.H.; Kim, J.R. Reactive oxygen species regulate the generation of urokinase plasminogen activator in human hepatoma cells via MAPK pathways after treatment with hepatocyte growth factor (2009), Exp. Mol. Med., 41, 180-188.
Organisms: Homo sapiens
Source tissue: HEP-3B cell (treatment with H2O2 upregulates expression of uPA. Hepatocyte growth factor modulates Rac-1 regulated production of reactive oxygen species through activation of Akt and reactive oxygen species regulates uPA production via MAP kinase); Hep-G2 cell (treatment with H2O2 upregulates expression of uPA. Hepatocyte growth factor modulates Rac-1 regulated production of reactive oxygen species through activation of Akt and reactive oxygen species regulates uPA production via MAP kinase)

Kowal, K.; Zukowski, S.; Moniuszko, M.; Bodzenta-?ukaszyk, A. Plasminogen activator inhibitor-1 (PAI-1) and urokinase plasminogen activator (uPA) in sputum of allergic asthma patients (2008), Folia Histochem. Cytobiol., 46, 193-198.
Organisms: Homo sapiens
Protein: patients with allergic asthma
Source tissue: sputum (in sputum derived from patients with house dust mite allergic asthma, the medium concentration of uPA is significantly greater than in healthy control patients. The sputum concentration of uPA correlates with sputum total cell count and with logarithmically transformed exhaled nitric oxide concentration, but not with FEV1 or bronchial reactivity to histamine. Tge effect of uPA seems to be independent of its fibrinolytic activity)
Application: medicine (in sputum derived from patients with house dust mite allergic asthma, the medium concentration of uPA is significantly greater than in healthy control patients. The sputum concentration of uPA correlates with sputum total cell count and with logarithmically transformed exhaled nitric oxide concentration, but not with FEV1 or bronchial reactivity to histamine. Tge effect of uPA seems to be independent of its fibrinolytic activity)

Biermann, J.C.; Holzscheiter, L.; Kotzsch, M.; Luther, T.; Kiechle-Bahat, M.; Sweep, F.C.; Span, P.N.; Schmitt, M.; Magdolen, V. Quantitative RT-PCR assays for the determination of urokinase-type plasminogen activator and plasminogen activator inhibitor type 1 mRNA in primary tumor tissue of breast cancer patients: comparison to antigen quantification by ELISA (2008), Int. J. Mol. Med., 21, 251-259.
Organisms: Homo sapiens
Source tissue: HaCaT cell; MCF-7 cell; MCF-7 cell (adriamycine-resistant subline of MCF-7); MDA-MB-231 cell; MDA-MB-231-BAG cell (subline of MDA-MB-231, stably transfected with the bacterial lacZ gene); MDA-MB-435 cell; OV-MZ-10 cell; OV-MZ-6 cell
Application: analysis (quantification of uPA and inhibitor PAI-1 mRNA expression in breast cancer cell lines as well as in tumor tissue of breast cancer patients by sensitive quantitative real-time PCR assays, based on the LightCycler technology. In breast cancer cell lines, mRNA and antigen values are highly correlated for both uPA and PAI-1 I. Correlations between uPA/PAI-1 mRNA and protein in the breast cancer samples were found to be distinctly weaker or not significant. Quantitative determination of mRNA expression for both factors does not mirror antigen levels in breast cancer tissue); medicine (quantification of uPA and inhibitor PAI-1 mRNA expression in breast cancer cell lines as well as in tumor tissue of breast cancer patients by sensitive quantitative real-time PCR assays, based on the LightCycler technology. In breast cancer cell lines, mRNA and antigen values are highly correlated for both uPA and PAI-1 I. Correlations between uPA/PAI-1 mRNA and protein in the breast cancer samples were found to be distinctly weaker or not significant. Quantitative determination of mRNA expression for both factors does not mirror antigen levels in breast cancer tissue)

Lund, I.K.; Joegi, A.; Rono, B.; Rasch, M.G.; Lund, L.R.; Almholt, K.; Gardsvoll, H.; Behrendt, N.; Romer, J.; Hoyer-Hansen, G. Antibody-mediated targeting of the urokinase-type plasminogen activator proteolytic function neutralizes fibrinolysis in vivo (2008), J. Biol. Chem., 283, 32506-32515.
Organisms: Mus musculus
Inhibitors (-): monoclonal antibody mU1 (murine monoclonal antibody directed against murine uPA. mU1 blocks uPA-catalyzed plasminogen activation in vitro, as well as plasmin-mediated pro-uPA activation. Systemic administration of mU1 rescues mice treated with a uPA-activable anthrax protoxi and impairs uPA-mediated hepatic fibrinolysis in tissue-type plasminogen activator-deficient mice, resulting in a phenotype mimicking that of uPA/tPA double deficient mice)

Cheng, C.Y.; Hsieh, H.L.; Sun, C.C.; Lin, C.C.; Luo, S.F.; Yang, C.M. IL-1 beta induces urokinase-plasminogen activator expression and cell migration through PKC alpha, JNK1/2, and NF-kappaB in A549 cells (2009), J. Cell. Physiol., 219, 183-193.
Organisms: Homo sapiens
Activators (+): interleukin beta (significantly induces uPA expression and activity via protein kinase Calpha-dependent JNK1/2 and NIK cascades. Induction is inhibited by pretreatment with the inhibitors of JNK1/2, SP600125, of protein kinase C, Ro31-8220 and Go6976, or of nuclear factor kappaB, helenalin, and by transfection with dominant negative mutants of protein kinase C alpha, NIK, and IKKbeta, and siRNAs of JNK1/2 and p65)
Source tissue: A-549 cell